Pathway figure: Bacterial lifestyle shapes the regulation of stringent response activation
Paper: Bacterial lifestyle shapes the regulation of stringent response activation. Cara C. Boutte, et al. Trends Microbiol. ;21(4):174-180. PMC4238387, Figure 2

Caption: Key events in SR activation signaling are diagrammed on the left; lifestyle transitions that affect SR signaling are diagrammed on the right. Arrowheads indicate positive regulation, perpendicular lines indicate negative regulation. A) In Escherichia coli, several starvation signals can individually activate the SR via either RelAEC or SpoTEC. RelAEC is activated at the ribosome when translation is halted due to the entry of an uncharged tRNA in the A site. SpoTEC is activated in lipid starvation through interactions with holo-acyl-carrier protein (Acp) and by several different starvation signals via unknown mechanisms. E. coli transitions from the nutrient-rich mammalian colon to nutrient-poor soil or aquatic environments; though it may also experience smaller variations in nutrient availability within these environments. In nutrient-rich conditions, cells are large and contain multiple replication forks, in nutrient-poor conditions cells are smaller and contain either one or zero replication forks. B) Myxococcus xanthus encodes a signal override system, involving both positive (CsgA) and negative (SocE) feedback loops, in its SR activation pathway that allows information about cell density and developmental progression to be integrated with information about nutrient availability. In the developmental progression of M. xanthus, vegetatively growing cells exhaust nutrients, activate the stringent response and A-signaling; cells then move in waves which coalesce into mounds that develop into mature, spore-forming fruiting bodies. (p)ppGpp levels remain high for the period indicated by the blue arrow, the green region indicates the time when the signal override is in effect. A-signaling is active during the period indicated by the purple arrow. C) The SR of Caulobacter crescentus has a higher threshold for activation than many other species, requiring both starvation for amino acids AND additional carbon or ammonium starvation signals. The amino acid starvation signal is transmitted through the ribosome, much like RelAEC. Information about the nutritional and developmental status of the cell are integrated at multiple levels: (p)ppGpp accumulation has a greater inhibitory effect on the swarmer-to-stalked transition than on the division of the stalked (purple) cell. In addition the swarmer cell (green) is more sensitive to starvation, producing higher levels of ppGpp than the stalked cell. Heavier lines indicate stronger regulation. D) Expression of Rel in mycobacteria is controlled through a complex signaling cascade that depends upon the amount of polyphosphate present in a cell, and results in populations of cells that have bistable expression of Rel. Cells that express high levels of Rel are thought to be biased toward a persister state (red), exhibiting slow growth and greater resistance to antibiotics and other stresses. Host-generated stresses that occur during infection likely fail to kill persister cells, which could then transition into vegetatively growing cells (blue) once stresses are alleviated.
